Pathway figure: DAergic pathways in brain
Paper: Dopamine signaling in food addiction: role of dopamine D2 receptors. Ja-Hyun Baik. BMB Rep. 2013 Nov;46(11):519-526. PMC4133846, F1

Caption: DAergic pathways in brain. Major three dopaminergic pathways are presented: First, nigrostriatal pathway where DA cells within pars compacta (A8) and neighbouring area (group A9) from SN project to striatum, this projection is involved in mostly the control of vouluntary movement. Secondly, mesolimbic mesocortical pathway, which is the projection from VTA, cell group A10, to the nucleus accumbens (NAc), the preforntal cortex (PFC) and other limbic areas. These neurons play a crucial role in reward-related behaviors. Thirdly, the tubero-infundibular pathways, which are the cells fromarcuate nucleus (cell group A12) and periventricular nucleus (cell group A14) of the hypothalamus, projecting to the pituituary. This pathaway is known to control the release and synthesis of pituituary hormone, mostly prolactin. VTA, ventral tegmental area; SN, substanita nigra; NAc, nucleus accumbens; PFC, Prefrontal cortex; HP, hypothalamus.
